NEU3 (Homo sapiens): relations recorded in HumanCyc
The pairs below are inferred automatically from reactions and complexes. Any citations are for those, not for the pair itself.

NEU3 controls production of N-acetylneuraminate [PMID 10405317, 10861246, 18632803]; oligosaccharide.